How PmB kills bacteria
Polymyxin B lethality requires energy-dependent outer membrane disruption. Carolina Borrelli, et al. Nat Microbiol. 2025 Sep 29;10(11). PMC12578643, F6

a, PmB binds to the OM, causing minor permeabilization, regardless of bacterial metabolic activity (insufficient damage to provide PmB with access to the periplasm). b, In metabolically active bacteria, PmB triggers LPS release via a process that requires ATP-dependent synthesis (Raetz pathway) and transport of LPS (further boosted by novobiocin (Nov)). c, The shedding of LPS compromises the integrity of the OM, resulting in surface protrusions, and enables ingress of the antibiotic into the periplasm where it targets LPS in the IM, leading to permeabilization. d, The loss of integrity of both the OM and IM results in bacterial killing

Text mining of the figure suggests these Homo sapiens genes: IRF6, MED17, CCN3, PLXNA1, RPL10, ATP8A2
